MNXR204190: reaction in the MetaNetX namespace

Reaction: Alpha-Hydroxyalprazolam Glucuronide (MNXM1560558) [side 1] + H(+) (MNXM1) [side 1] + ADP (MNXM40333) [side 1] + phosphate (MNXM9) [side 1] = Alpha-Hydroxyalprazolam Glucuronide (MNXM1560558) [side 2] + ATP (MNXM3) [side 1] + H2O (WATER) [side 1]
Mass and charge balanced. Transport between compartments.

The same reaction in each source database:
- VMH ALPZ_AOH_GLCabc: Water [cytosol] + ATP [cytosol] + Alpha-Hydroxyalprazolam Glucuronide [extracellular] => h [cytosol] + ADP [cytosol] + hydrogenphosphate [cytosol] + Alpha-Hydroxyalprazolam Glucuronide [cytosol]
